Caption: Kyoto Encyclopedia of Genes and Genomes (KEGG) pathway map for Toll and IMD signaling pathway. The red boxes indicate target genes of destruxin A-responsive microRNAs (miRNAs) in the particular pathways.
Paper: Genome-Wide Identification of Destruxin A-Responsive Immunity-Related MicroRNAs in Diamondback Moth, Plutella xylostella. Muhammad Shakeel, et al. Front Immunol. 2018;9:185. PMC5809476, Figure 7
Pathway figure: Kyoto Encyclopedia of Genes and Genomes (KEGG) pathway map for Toll and IMD signaling pathway
